azlB to yrdK operon
Bacillus subtilis 168, SubtiWiki

Genes in order:
1. azlB (BSU_26720): transcriptional repressor (Lrp family)
2. azlC (BSU_26710): component of amino acid exporter (with AzlD)
3. azlD (BSU_26700): component of amino acid exporter (with AzlC)
4. brnQ (BSU_26690): branched-chain amino acid transporter
5. yrdK (BSU_26680): unknown

Repressed by: azlB
